Fulvestrant (part 7 of 19)
Homo sapiens, Comparative Toxicogenomics Database, MeSH D000077267

- 6-OH-BDE-47 promotes the reaction [Fulvestrant results in decreased expression of ESR2 protein] (PMID 26988655)
- ESR2 protein results in increased susceptibility to Fulvestrant (PMID 17638070)
- Fulvestrant binds to and results in decreased activity of ESR2 protein (PMID 15537743, 25752796)
- Fulvestrant inhibits the reaction [2,2',4,4'-tetrabromodiphenyl ether results in increased expression of ESR2 protein] (PMID 26988655)
- Fulvestrant inhibits the reaction [2,3-bis(4-hydroxyphenyl)-propionitrile results in increased activity of ESR2 protein] (PMID 17935960)
- Fulvestrant inhibits the reaction [3,3',4,5'-tetrahydroxystilbene results in increased activity of ESR2 protein] (PMID 17935960)
- Fulvestrant inhibits the reaction [Androstane-3,17-diol analog binds to and results in increased activity of ESR2 protein] (PMID 17003281)
- Fulvestrant inhibits the reaction [Androstane-3,17-diol binds to and results in increased activity of ESR2 protein] (PMID 17003281)
- Fulvestrant inhibits the reaction [bisphenol A results in decreased methylation of ESR2 gene] (PMID 34537452)
- Fulvestrant inhibits the reaction [bisphenol A results in increased expression of ESR2 mRNA] (PMID 28882636, 34537452)
- Fulvestrant inhibits the reaction [bisphenol A results in increased expression of ESR2 protein] (PMID 34537452)
- Fulvestrant inhibits the reaction [bisphenol S results in increased expression of ESR2 protein] (PMID 36565802, 38301581)
- Fulvestrant inhibits the reaction [Cadmium Chloride results in increased expression of ESR2 protein] (PMID 30682495)
- Fulvestrant inhibits the reaction [Cadmium results in decreased expression of ESR2 mRNA] (PMID 31646340)
- Fulvestrant inhibits the reaction [Diarylheptanoids results in increased activity of ESR2 protein] (PMID 19654927)
- Fulvestrant inhibits the reaction [Dihydrotestosterone results in increased activity of ESR2 protein] (PMID 15171712)
- Fulvestrant inhibits the reaction [Dihydrotestosterone results in increased localization of ESR2 protein] (PMID 15171712)
- Fulvestrant inhibits the reaction [[Estradiol co-treated with ESR2 protein] results in increased expression of NOS3 mRNA] (PMID 14742696)
- Fulvestrant inhibits the reaction [Estradiol results in decreased expression of ESR2 mRNA] (PMID 15130599, 31016752, 31646340)
- Fulvestrant inhibits the reaction [Estradiol results in increased activity of ESR2 protein] (PMID 15171712, 17935960, 19654927)
- Fulvestrant inhibits the reaction [Estradiol results in increased expression of ESR2 mRNA] (PMID 18973785, 26867312, 28882636)
- Fulvestrant inhibits the reaction [Estradiol results in increased expression of ESR2 protein] (PMID 28882636)
- Fulvestrant inhibits the reaction [Estradiol results in increased localization of ESR2 protein] (PMID 15171712)
- Fulvestrant inhibits the reaction [Genistein results in increased expression of ESR2 protein] (PMID 24685904)
- Fulvestrant inhibits the reaction [luteolin-7-glucoside inhibits the reaction [1-Methyl-4-phenylpyridinium results in decreased phosphorylation of ESR2 protein]] (PMID 31381935)
- Fulvestrant inhibits the reaction [methoxyacetic acid promotes the reaction [Estradiol results in increased activity of ESR2 protein]] (PMID 15103026)
- Fulvestrant inhibits the reaction [Plant Preparations results in increased activity of ESR2 protein] (PMID 17935960)
- Fulvestrant inhibits the reaction [prochloraz results in decreased expression of ESR2 mRNA] (PMID 15130599)
- Fulvestrant inhibits the reaction [Resveratrol results in increased activity of ESR2 protein] (PMID 17935960)
- Fulvestrant inhibits the reaction [rhapontigenin analog results in increased activity of ESR2 protein] (PMID 17692514, 17935960)
- Fulvestrant promotes the reaction [5-OH-BDE-47 results in decreased expression of ESR2 protein] (PMID 26988655)
- Fulvestrant promotes the reaction [6-OH-BDE-47 affects the expression of ESR2 protein] (PMID 26988655)
- Fulvestrant promotes the reaction [ESR2 protein binds to ESR2 protein] (PMID 36513145)
- 2-(2-amino-3-methoxyphenyl)-4H-1-benzopyran-4-one inhibits the reaction [Fulvestrant results in increased expression of ESRRA mRNA] (PMID 20211987)
- AG 1879 inhibits the reaction [Fulvestrant results in increased expression of ESRRA mRNA] (PMID 20211987)
- Fulvestrant inhibits the reaction [Estradiol results in decreased expression of ESRRA mRNA] (PMID 15968320)
- Fulvestrant promotes the reaction [SP1 protein binds to ESRRA promoter] (PMID 20211987)
- Fulvestrant promotes the reaction [SP3 protein binds to ESRRA promoter] (PMID 20211987)
- GPER1 protein promotes the reaction [Fulvestrant results in increased expression of ESRRA mRNA] (PMID 20211987)
- Pertussis Toxin inhibits the reaction [Fulvestrant results in increased expression of ESRRA mRNA] (PMID 20211987)
- [bisphenol A co-treated with Fulvestrant] results in decreased methylation of ESRRB gene (PMID 31601247)
- [bisphenol S co-treated with Fulvestrant] results in increased methylation of ESYT2 gene (PMID 31601247)
- [bisphenol A co-treated with Fulvestrant] results in increased methylation of ETV6 gene (PMID 31601247)
- [bisphenol S co-treated with Fulvestrant] results in decreased methylation of EVA1B gene (PMID 31601247)
- [bisphenol A co-treated with Fulvestrant] results in decreased methylation of EVPL gene (PMID 31601247)
- [bisphenol F co-treated with Fulvestrant] results in decreased methylation of EVPL gene (PMID 31601247)
- [bisphenol A co-treated with Fulvestrant] results in decreased methylation of EXO1 gene (PMID 31601247)
- [bisphenol A co-treated with Fulvestrant] results in increased methylation of EXO5 gene (PMID 31601247)
- [bisphenol S co-treated with Fulvestrant] results in decreased methylation of EXO5 gene (PMID 31601247)
- [bisphenol A co-treated with Fulvestrant] results in increased methylation of EXOC2 gene (PMID 31601247)
- [bisphenol A co-treated with Fulvestrant] results in decreased methylation of EXOC3 gene (PMID 31601247)
- [bisphenol A co-treated with Fulvestrant] results in increased methylation of EXOC7 gene (PMID 31601247)
- [bisphenol A co-treated with Fulvestrant] results in decreased methylation of EXOSC10 gene (PMID 31601247)
- [bisphenol F co-treated with Fulvestrant] results in decreased methylation of EYA1 gene (PMID 31601247)
- [bisphenol A co-treated with Fulvestrant] results in decreased methylation of EYA2 gene (PMID 31601247)
- [bisphenol F co-treated with Fulvestrant] results in decreased methylation of EYA2 gene (PMID 31601247)
- [bisphenol F co-treated with Fulvestrant] results in decreased methylation of EYA3 gene (PMID 31601247)
- [bisphenol A co-treated with Fulvestrant] results in increased methylation of EYS gene (PMID 31601247)
- Fulvestrant inhibits the reaction [2,3-bis(4-hydroxyphenyl)-propionitrile results in increased expression of F11R mRNA] (PMID 19433574)
- Fulvestrant inhibits the reaction [2,3-bis(4-hydroxyphenyl)-propionitrile results in increased expression of F11R protein] (PMID 19433574)
- Fulvestrant inhibits the reaction [estradiol 3-benzoate results in increased expression of F11R mRNA] (PMID 19433574)
- Fulvestrant inhibits the reaction [estradiol 3-benzoate results in increased expression of F11R protein] (PMID 19433574)
- [bisphenol A co-treated with Fulvestrant] results in decreased methylation of F2 gene (PMID 31601247)
- [bisphenol A co-treated with Fulvestrant] results in decreased methylation of F2RL1 gene (PMID 31601247)
- [bisphenol A co-treated with Fulvestrant] results in increased methylation of F8 gene (PMID 31601247)
- [bisphenol F co-treated with Fulvestrant] results in decreased methylation of F8 gene (PMID 31601247)
- [bisphenol A co-treated with Fulvestrant] results in decreased methylation of FAAH2 gene (PMID 31601247)
- Fulvestrant inhibits the reaction [bisphenol A results in increased expression of FABP4 protein] (PMID 24418828)
- Fulvestrant inhibits the reaction [bisphenol S results in increased expression of FABP4 protein] (PMID 27003841)
- [bisphenol S co-treated with Fulvestrant] results in increased methylation of FABP5 gene (PMID 31601247)
- [bisphenol F co-treated with Fulvestrant] results in decreased methylation of FABP5P3 gene (PMID 31601247)
- [bisphenol A co-treated with Fulvestrant] results in increased methylation of FADS1 gene (PMID 31601247)
- Fulvestrant inhibits the reaction [[alpha-Linolenic Acid co-treated with Estradiol] results in increased expression of FADS1 mRNA] (PMID 19576517)
- [bisphenol A co-treated with Fulvestrant] results in increased methylation of FADS3 gene (PMID 31601247)
- [bisphenol A co-treated with Fulvestrant] results in decreased methylation of FAM107A gene (PMID 31601247)
- [bisphenol S co-treated with Fulvestrant] results in increased methylation of FAM107A gene (PMID 31601247)
- [bisphenol A co-treated with Fulvestrant] results in decreased methylation of FAM107B gene (PMID 31601247)
- [bisphenol F co-treated with Fulvestrant] results in increased methylation of FAM107B gene (PMID 31601247)
- [bisphenol S co-treated with Fulvestrant] results in decreased methylation of FAM110B gene (PMID 31601247)
- [bisphenol A co-treated with Fulvestrant] results in decreased methylation of FAM110D gene (PMID 31601247)
- [bisphenol F co-treated with Fulvestrant] results in decreased methylation of FAM111A gene (PMID 31601247)
- [bisphenol A co-treated with Fulvestrant] results in increased methylation of FAM178B gene (PMID 31601247)
- [bisphenol A co-treated with Fulvestrant] results in decreased methylation of FAM184B gene (PMID 31601247)
- [bisphenol F co-treated with Fulvestrant] results in increased methylation of FAM184B gene (PMID 31601247)
- [bisphenol A co-treated with Fulvestrant] results in increased methylation of FAM193B gene (PMID 31601247)
- [bisphenol F co-treated with Fulvestrant] results in increased methylation of FAM200C gene (PMID 31601247)
- [bisphenol A co-treated with Fulvestrant] results in decreased methylation of FAM78A gene (PMID 31601247)
- [bisphenol A co-treated with Fulvestrant] results in decreased methylation of FAM78B gene (PMID 31601247)
- [bisphenol A co-treated with Fulvestrant] results in increased methylation of FAM81A gene (PMID 31601247)
- [bisphenol A co-treated with Fulvestrant] results in decreased methylation of FAM83A gene (PMID 31601247)
- [bisphenol A co-treated with Fulvestrant] results in decreased methylation of FAM86EP gene (PMID 31601247)
- [bisphenol A co-treated with Fulvestrant] results in increased methylation of FAP gene (PMID 31601247)
- [bisphenol A co-treated with Fulvestrant] results in increased methylation of FARP1 gene (PMID 31601247)
- Fulvestrant inhibits the reaction [afimoxifene results in increased expression of FARP1 mRNA] (PMID 16849584)
- [bisphenol A co-treated with Fulvestrant] results in increased methylation of FARP2 gene (PMID 31601247)
- [bisphenol A co-treated with Fulvestrant] results in decreased methylation of FARS2 gene (PMID 31601247)
- [Fulvestrant results in increased expression of TGFB1 protein] which results in increased expression of FASLG mRNA (PMID 20145137)
- [bisphenol A co-treated with Fulvestrant] results in increased methylation of FASN gene (PMID 31601247)
- [bisphenol F co-treated with Fulvestrant] results in increased methylation of FASN gene (PMID 31601247)
- Fulvestrant inhibits the reaction [Norethynodrel results in increased activity of FASN protein] (PMID 15870863)
- [bisphenol A co-treated with Fulvestrant] results in increased methylation of FAT1 gene (PMID 31601247)
- [bisphenol F co-treated with Fulvestrant] results in decreased methylation of FAT1 gene (PMID 31601247)
- [bisphenol A co-treated with Fulvestrant] results in decreased methylation of FAT2 gene (PMID 31601247)
- [bisphenol A co-treated with Fulvestrant] results in increased methylation of FBLN1 gene (PMID 31601247)
- [bisphenol A co-treated with Fulvestrant] results in increased methylation of FBN1 gene (PMID 31601247)
- [bisphenol A co-treated with Fulvestrant] results in increased methylation of FBRSL1 gene (PMID 31601247)
- [bisphenol A co-treated with Fulvestrant] results in increased methylation of FBXL13 gene (PMID 31601247)
- [bisphenol A co-treated with Fulvestrant] results in decreased methylation of FBXL18 gene (PMID 31601247)
- [bisphenol A co-treated with Fulvestrant] results in increased methylation of FBXL7 gene (PMID 31601247)
- [bisphenol A co-treated with Fulvestrant] results in decreased methylation of FBXO16 gene (PMID 31601247)
- [bisphenol A co-treated with Fulvestrant] results in increased methylation of FBXO22 gene (PMID 31601247)
- [bisphenol S co-treated with Fulvestrant] results in decreased methylation of FBXO24 gene (PMID 31601247)
- [bisphenol A co-treated with Fulvestrant] results in increased methylation of FBXO28 gene (PMID 31601247)
- [bisphenol A co-treated with Fulvestrant] results in increased methylation of FBXO3 gene (PMID 31601247)
- [bisphenol A co-treated with Fulvestrant] results in increased methylation of FBXO30 gene (PMID 31601247)
- [bisphenol A co-treated with Fulvestrant] results in increased methylation of FBXO32 gene (PMID 31601247)
- [bisphenol A co-treated with Fulvestrant] results in increased methylation of FBXO39 gene (PMID 31601247)
- [bisphenol A co-treated with Fulvestrant] results in decreased methylation of FBXO40 gene (PMID 31601247)
- [Fulvestrant co-treated with Sirolimus] results in decreased expression of FBXO5 mRNA (PMID 19016759)
- [bisphenol F co-treated with Fulvestrant] results in increased methylation of FBXO7 gene (PMID 31601247)
- [bisphenol A co-treated with Fulvestrant] results in decreased methylation of FBXW7 gene (PMID 31601247)
- [bisphenol A co-treated with Fulvestrant] results in decreased methylation of FCER1G gene (PMID 31601247)
- [bisphenol A co-treated with Fulvestrant] results in increased methylation of FCGR2A gene (PMID 31601247)
- [bisphenol A co-treated with Fulvestrant] results in decreased methylation of FCHSD2 gene (PMID 31601247)
- [bisphenol A co-treated with Fulvestrant] results in increased methylation of FCRL4 gene (PMID 31601247)
- [bisphenol A co-treated with Fulvestrant] results in decreased methylation of FCRLB gene (PMID 31601247)
- [bisphenol A co-treated with Fulvestrant] results in decreased methylation of FCSK gene (PMID 31601247)
- [bisphenol A co-treated with Fulvestrant] results in decreased methylation of FECH gene (PMID 31601247)
- [bisphenol A co-treated with Fulvestrant] results in increased methylation of FENDRR gene (PMID 31601247)
- [bisphenol A co-treated with Fulvestrant] results in increased methylation of FER gene (PMID 31601247)
- [bisphenol A co-treated with Fulvestrant] results in decreased methylation of FEZF2 gene (PMID 31601247)
- [bisphenol A co-treated with Fulvestrant] results in decreased methylation of FGF12 gene (PMID 31601247)
- [bisphenol A co-treated with Fulvestrant] results in increased methylation of FGF13 gene (PMID 31601247)
- [bisphenol A co-treated with Fulvestrant] results in increased methylation of FGF17 gene (PMID 31601247)
- [bisphenol S co-treated with Fulvestrant] results in increased methylation of FGF2 gene (PMID 31601247)
- [bisphenol A co-treated with Fulvestrant] results in decreased methylation of FGF20 gene (PMID 31601247)
- [bisphenol F co-treated with Fulvestrant] results in increased methylation of FGF9 gene (PMID 31601247)
- [bisphenol S co-treated with Fulvestrant] results in decreased methylation of FGFR1 gene (PMID 31601247)
- [bisphenol A co-treated with Fulvestrant] results in decreased methylation of FGGY gene (PMID 31601247)
- [bisphenol F co-treated with Fulvestrant] results in increased methylation of FGL1 gene (PMID 31601247)
- [bisphenol A co-treated with Fulvestrant] results in increased methylation of FHL3 gene (PMID 31601247)
- [bisphenol A co-treated with Fulvestrant] results in decreased methylation of FHL5 gene (PMID 31601247)
- [bisphenol A co-treated with Fulvestrant] results in increased methylation of FHOD1 gene (PMID 31601247)
- [bisphenol A co-treated with Fulvestrant] affects the methylation of FHOD3 gene (PMID 31601247)
- [bisphenol S co-treated with Fulvestrant] results in increased methylation of FHOD3 gene (PMID 31601247)
- [bisphenol A co-treated with Fulvestrant] results in increased methylation of FIBIN gene (PMID 31601247)
- [bisphenol A co-treated with Fulvestrant] results in decreased methylation of FIG4 gene (PMID 31601247)
- [bisphenol A co-treated with Fulvestrant] results in increased methylation of FIGNL2 gene (PMID 31601247)
- [bisphenol A co-treated with Fulvestrant] results in decreased methylation of FIP1L1 gene (PMID 31601247)
- [bisphenol A co-treated with Fulvestrant] results in increased methylation of FKBP1A-SDCBP2 gene (PMID 31601247)
- [bisphenol A co-treated with Fulvestrant] results in decreased methylation of FKBP6 gene (PMID 31601247)
- FKBPL protein results in increased susceptibility to Fulvestrant (PMID 20103631)
- [bisphenol A co-treated with Fulvestrant] results in increased methylation of FKRP gene (PMID 31601247)
- Fulvestrant affects the reaction [bisphenol A affects the expression of FLG mRNA] (PMID 28701262)
- Fulvestrant inhibits the reaction [Estradiol results in decreased expression of FLG mRNA] (PMID 28701262)
- [bisphenol A co-treated with Fulvestrant] affects the methylation of FLI1 gene (PMID 31601247)
- [bisphenol F co-treated with Fulvestrant] results in increased methylation of FLII gene (PMID 31601247)
- [bisphenol A co-treated with Fulvestrant] results in increased methylation of FLNC gene (PMID 31601247)
- [bisphenol A co-treated with Fulvestrant] results in increased methylation of FLRT2 gene (PMID 31601247)
- [bisphenol A co-treated with Fulvestrant] results in increased methylation of FLT1 gene (PMID 31601247)
- [bisphenol F co-treated with Fulvestrant] results in increased methylation of FLT3 gene (PMID 31601247)
- [bisphenol A co-treated with Fulvestrant] affects the methylation of FMN2 gene (PMID 31601247)
- [bisphenol A co-treated with Fulvestrant] results in increased methylation of FMNL2 gene (PMID 31601247)
- [bisphenol A co-treated with Fulvestrant] results in increased methylation of FMO6P gene (PMID 31601247)
- [bisphenol A co-treated with Fulvestrant] results in increased methylation of FMOD gene (PMID 31601247)
- [bisphenol A co-treated with Fulvestrant] results in increased methylation of FNBP1L gene (PMID 31601247)
- [bisphenol A co-treated with Fulvestrant] results in increased methylation of FNDC1 gene (PMID 31601247)
- [bisphenol A co-treated with Fulvestrant] affects the methylation of FNDC3A gene (PMID 31601247)
- [bisphenol F co-treated with Fulvestrant] results in increased methylation of FNDC3B gene (PMID 31601247)
- [bisphenol S co-treated with Fulvestrant] results in increased methylation of FNIP2 gene (PMID 31601247)
- arsenite inhibits the reaction [Fulvestrant results in increased expression of FOS mRNA] (PMID 31646340)
- Estradiol inhibits the reaction [Fulvestrant results in increased expression of FOS mRNA] (PMID 31646340)
- Fulvestrant inhibits the reaction [arsenite results in increased expression of FOS mRNA] (PMID 31646340)
- Fulvestrant inhibits the reaction [Atrazine results in increased expression of FOS protein] (PMID 25616260)
- Fulvestrant inhibits the reaction [Cadmium Chloride results in increased expression of FOS mRNA] (PMID 17125913, 30682495)
- Fulvestrant inhibits the reaction [Cadmium results in increased expression of FOS mRNA] (PMID 17125913)
- Fulvestrant inhibits the reaction [Estradiol results in increased expression of FOS mRNA] (PMID 10478842, 20875696, 30682495)
- Fulvestrant inhibits the reaction [Estradiol results in increased expression of FOS protein] (PMID 25616260)
- Fulvestrant inhibits the reaction [luteolin-7-glucoside inhibits the reaction [1-Methyl-4-phenylpyridinium results in decreased expression of FOS protein]] (PMID 31381935)
- Fulvestrant inhibits the reaction [tetrachlorodian results in increased expression of FOS protein] (PMID 33582643)
- Fulvestrant inhibits the reaction [arsenite results in decreased expression of FOXA1 mRNA] (PMID 31646340)
- Fulvestrant inhibits the reaction [Estradiol results in decreased expression of FOXA1 mRNA] (PMID 31646340)
- [bisphenol F co-treated with Fulvestrant] results in increased methylation of FOXE3 gene (PMID 31601247)
- [bisphenol A co-treated with Fulvestrant] results in increased methylation of FOXM1 gene (PMID 31601247)
- [Fulvestrant co-treated with Sirolimus] results in decreased expression of FOXM1 mRNA (PMID 19016759)
- [bisphenol A co-treated with Fulvestrant] results in decreased methylation of FOXO1 gene (PMID 31601247)
- Fulvestrant inhibits the reaction [Cadmium Chloride results in increased expression of FOXO3 mRNA] (PMID 30682495)
- Fulvestrant inhibits the reaction [Estradiol results in increased expression of FOXO3 mRNA] (PMID 30682495)
- GPER1 protein affects the reaction [Fulvestrant affects the localization of FOXO3 protein] (PMID 26470790)
- [bisphenol A co-treated with Fulvestrant] results in increased methylation of FOXO4 gene (PMID 31601247)
- [bisphenol A co-treated with Fulvestrant] results in increased methylation of FOXP1 gene (PMID 31601247)
- [bisphenol A co-treated with Fulvestrant] results in decreased methylation of FOXP2 gene (PMID 31601247)
- [bisphenol F co-treated with Fulvestrant] results in decreased methylation of FOXP2 gene (PMID 31601247)
- TGFB1 protein promotes the reaction [Fulvestrant results in increased expression of FOXP3 mRNA] (PMID 20145137)
- [bisphenol A co-treated with Fulvestrant] results in increased methylation of FOXRED1 gene (PMID 31601247)
- [bisphenol A co-treated with Fulvestrant] results in decreased methylation of FRA10AC1 gene (PMID 31601247)
- [bisphenol A co-treated with Fulvestrant] results in increased methylation of FREM1 gene (PMID 31601247)
- [bisphenol F co-treated with Fulvestrant] results in decreased methylation of FREM1 gene (PMID 31601247)
- [bisphenol S co-treated with Fulvestrant] results in decreased methylation of FRMD3 gene (PMID 31601247)
- [bisphenol A co-treated with Fulvestrant] results in increased methylation of FRMD4A gene (PMID 31601247)
- [bisphenol A co-treated with Fulvestrant] results in increased methylation of FRMD6 gene (PMID 31601247)
- [bisphenol A co-treated with Fulvestrant] results in increased methylation of FRMPD1 gene (PMID 31601247)
- [bisphenol A co-treated with Fulvestrant] results in increased methylation of FRMPD4 gene (PMID 31601247)
- [bisphenol A co-treated with Fulvestrant] results in increased methylation of FRS2 gene (PMID 31601247)
- Fulvestrant inhibits the reaction [[FSHB protein co-treated with TGFB1 protein] promotes the reaction [NCOA1 protein binds to HSD3B gene]] (PMID 18511507)
- Fulvestrant inhibits the reaction [[FSHB protein co-treated with TGFB1 protein] promotes the reaction [PPARGC1A protein binds to HSD3B gene]] (PMID 18511507)
- Fulvestrant inhibits the reaction [TGFB1 protein promotes the reaction [FSHB protein results in increased abundance of Progesterone]] (PMID 18511507)
- Fulvestrant inhibits the reaction [TGFB1 protein promotes the reaction [FSHB protein results in increased expression of HSD3B protein]] (PMID 18511507)
- [bisphenol A co-treated with Fulvestrant] results in increased methylation of FSIP1 gene (PMID 31601247)
- arsenite inhibits the reaction [Fulvestrant results in increased expression of FST mRNA] (PMID 31646340)
- Estradiol inhibits the reaction [Fulvestrant results in increased expression of FST mRNA] (PMID 31646340)
- Fulvestrant inhibits the reaction [arsenite results in increased expression of FST mRNA] (PMID 31646340)
- Fulvestrant inhibits the reaction [Estradiol results in increased expression of FST mRNA] (PMID 31646340)
- [bisphenol A co-treated with Fulvestrant] results in increased methylation of FSTL1 gene (PMID 31601247)
- [bisphenol A co-treated with Fulvestrant] results in increased methylation of FSTL4 gene (PMID 31601247)
- [bisphenol F co-treated with Fulvestrant] results in decreased methylation of FTH1 gene (PMID 31601247)
- [bisphenol A co-treated with Fulvestrant] results in decreased methylation of FTLP10 gene (PMID 31601247)
- [bisphenol F co-treated with Fulvestrant] results in decreased methylation of FTSJ1 gene (PMID 31601247)
- [bisphenol A co-treated with Fulvestrant] results in decreased methylation of FUT8 gene (PMID 31601247)
- [bisphenol A co-treated with Fulvestrant] results in increased methylation of FXYD1 gene (PMID 31601247)
- [bisphenol A co-treated with Fulvestrant] results in increased methylation of FYB2 gene (PMID 31601247)
- [bisphenol F co-treated with Fulvestrant] results in increased methylation of FYCO1 gene (PMID 31601247)
- [bisphenol A co-treated with Fulvestrant] results in increased methylation of FYN gene (PMID 31601247)
- [bisphenol A co-treated with Fulvestrant] results in increased methylation of FZD2 gene (PMID 31601247)
- [bisphenol A co-treated with Fulvestrant] results in increased methylation of GAA gene (PMID 31601247)
- [bisphenol S co-treated with Fulvestrant] results in increased methylation of GAB2 gene (PMID 31601247)
- [bisphenol A co-treated with Fulvestrant] results in increased methylation of GAB3 gene (PMID 31601247)
- [bisphenol A co-treated with Fulvestrant] results in decreased methylation of GABBR1 gene (PMID 31601247)
- [bisphenol S co-treated with Fulvestrant] results in increased methylation of GABRA5 gene (PMID 31601247)
- [bisphenol A co-treated with Fulvestrant] results in decreased methylation of GABRB3 gene (PMID 31601247)
- [bisphenol A co-treated with Fulvestrant] results in increased methylation of GABRE gene (PMID 31601247)
- [bisphenol A co-treated with Fulvestrant] results in increased methylation of GABRG2 gene (PMID 31601247)
- [bisphenol S co-treated with Fulvestrant] results in increased methylation of GABRG3 gene (PMID 31601247)
- [bisphenol F co-treated with Fulvestrant] results in decreased methylation of GABRR3 gene (PMID 31601247)
- [bisphenol S co-treated with Fulvestrant] results in decreased methylation of GABRR3 gene (PMID 31601247)
- [bisphenol A co-treated with Fulvestrant] results in decreased methylation of GAD1 gene (PMID 31601247)
- [bisphenol A co-treated with Fulvestrant] results in decreased methylation of GAK gene (PMID 31601247)
- [bisphenol A co-treated with Fulvestrant] results in decreased methylation of GAL3ST1 gene (PMID 31601247)
- [bisphenol A co-treated with Fulvestrant] results in decreased methylation of GAL3ST2 gene (PMID 31601247)
- [bisphenol A co-treated with Fulvestrant] results in increased methylation of GAL3ST4 gene (PMID 31601247)
- [bisphenol A co-treated with Fulvestrant] results in increased methylation of GALNT1 gene (PMID 31601247)
- [bisphenol A co-treated with Fulvestrant] results in increased methylation of GALNT2 gene (PMID 31601247)
- [bisphenol A co-treated with Fulvestrant] results in increased methylation of GALNT5 gene (PMID 31601247)
- [bisphenol A co-treated with Fulvestrant] results in increased methylation of GALNT7 gene (PMID 31601247)
- [bisphenol A co-treated with Fulvestrant] results in increased methylation of GALNT9 gene (PMID 31601247)
- [bisphenol S co-treated with Fulvestrant] results in increased methylation of GALNT9 gene (PMID 31601247)
- [bisphenol S co-treated with Fulvestrant] results in increased methylation of GALR1 gene (PMID 31601247)
- [bisphenol A co-treated with Fulvestrant] results in increased methylation of GAPDHS gene (PMID 31601247)
- [bisphenol A co-treated with Fulvestrant] results in increased methylation of GARNL3 gene (PMID 31601247)
- [bisphenol F co-treated with Fulvestrant] results in increased methylation of GART gene (PMID 31601247)
- [bisphenol A co-treated with Fulvestrant] results in decreased methylation of GAS2 gene (PMID 31601247)
- Fulvestrant inhibits the reaction [Estradiol results in increased expression of GAS6 mRNA] (PMID 19429434)
- Fulvestrant inhibits the reaction [Raloxifene Hydrochloride results in increased expression of GAS6 mRNA] (PMID 19429434)
- Fulvestrant inhibits the reaction [Tamoxifen results in increased expression of GAS6 mRNA] (PMID 19429434)
- [bisphenol A co-treated with Fulvestrant] results in decreased methylation of GAS7 gene (PMID 31601247)
- [bisphenol A co-treated with Fulvestrant] results in increased methylation of GAST gene (PMID 31601247)
- [bisphenol A co-treated with Fulvestrant] results in increased methylation of GATA4 gene (PMID 31601247)
- [bisphenol F co-treated with Fulvestrant] results in increased methylation of GATA5 gene (PMID 31601247)
- [bisphenol A co-treated with Fulvestrant] results in decreased methylation of GATA6 gene (PMID 31601247)
- [bisphenol A co-treated with Fulvestrant] results in increased methylation of GATAD2A gene (PMID 31601247)
- [bisphenol A co-treated with Fulvestrant] results in increased methylation of GBP1 gene (PMID 31601247)
- [bisphenol A co-treated with Fulvestrant] results in increased methylation of GBP4 gene (PMID 31601247)
- [bisphenol S co-treated with Fulvestrant] results in decreased methylation of GCFC2 gene (PMID 31601247)
- [bisphenol F co-treated with Fulvestrant] results in increased methylation of GCK gene (PMID 31601247)
- [bisphenol A co-treated with Fulvestrant] results in increased methylation of GCM1 gene (PMID 31601247)
- [bisphenol A co-treated with Fulvestrant] results in increased methylation of GCSAML gene (PMID 31601247)
